Organism: Homo sapiens

Ligands in cell-cell communication lists:
- ADRB2 (Beta-2 adrenergic receptor): listed by Cellinker (via LIANA)
- AGTR1 (Type-1 angiotensin II receptor): listed by Cellinker (via LIANA)

Receptor: YWHAQ
Protein name: 14-3-3 protein theta